AKTIP
Organism: Homo sapiens
Identifier: Q9H8T0
Protein name: AKT-interacting protein

Regulation collected from pathway and interaction resources:
1. AKT1 (RAC-alpha serine/threonine-protein kinase) acts on AKTIP [HPRD, PhosphoPoint, SPIKE; PMID 14749367, 16189514]
2. PDPK1 (3-phosphoinositide-dependent protein kinase 1) acts on AKTIP [HPRD, PhosphoPoint, SPIKE; PMID 14749367, 16189514]
3. Binding partners, no direction known: ASS1 [HPRD, SPIKE; PMID 16169070]; CEP126 [HPRD, SPIKE; PMID 16169070, 17145710]; CTBP2 [HPRD, SPIKE; PMID 16189514, 16713569]; EXOC7 [HPRD, SPIKE; PMID 16169070]; FHIP1A [HINT, IntAct; PMID 32073997, 33961781]; FHIP1B [HINT, HPRD; PMID 32073997, 33961781, 18799622]; GTF3C1 [HPRD, SPIKE; PMID 16169070]; HOOK1 [HINT, HPRD, HuRI, IntAct, Lit-BM-17, SPIKE; PMID 17353931, 18799622, 32073997, 33961781, 25416956, 32296183, 26186194, 17145710]; HOOK2 [HINT, HPRD, HuRI, IntAct, Lit-BM-17, SPIKE; PMID 18799622, 32073997, 33961781, 16189514, 23414517, 31515488, 26186194]; HOOK3 [HINT, HPRD, IntAct, Lit-BM-17; PMID 18799622, 32073997, 33961781, 23414517, 26186194]; IMMT [HPRD, SPIKE; PMID 16169070, 16713569]; POLA2 [HPRD, SPIKE; PMID 16169070]; RPA1 [HPRD, SPIKE; PMID 16169070]; TRIM32 [HINT, Lit-BM-17; PMID 33961781, 23414517, 26186194]; TWNK [HPRD, SPIKE; PMID 16169070]; UTP14A [HPRD, SPIKE; PMID 16169070]

Intercellular roles and location: intracellular, plasma membrane